Internalization of ErbB1
Source: NCI Pathway Interaction Database, through Pathway Commons. Organism: Homo sapiens.
These relations were computed from reaction records, so a cited paper may support only one of the underlying steps.

Network:
- GTP affects EGF, EGFR [PMID 9950686, 10953014, 11099046, 11703925, 11894095, 12218189 and 8 more]; RAF1 [PMID 1386920, 1639773, 1708096, 1990291, 1996324, 7758431 and 48 more].
- 17beta-hydroxy-5alpha-androstan-3-one affects PTK2 [PMID 12554777, 15171712, 16892055].
- testosterone affects PTK2 [PMID 12554777, 16038899, 16892055].
- Each of AMPH, DNM1, EPN1, SH3GL2, SH3KBP1, SYNJ1 changes the state of EGF, EGFR [PMID 7877694, 9635431, 9950686, 10559861, 10953014, 11894095 and 9 more].
- ARHGEF7 changes the state of CDC42 [PMID 1429634, 1439791, 1956381, 8798610, 8969170, 10523665 and 52 more].
- CBL changes the state of EGFR [PMID 7877694, 9635431, 10559861, 11375397, 15318165, 15465819 and 10 more]; EGF [PMID 7877694, 9635431, 10559861, 11375397, 15318165, 15475003 and 8 more]; SH3GL2 [PMID 11894095, 12218189]; SH3KBP1 [PMID 1374684, 1381348, 2466336, 2833705, 7543144, 7624799 and 123 more].
- CBLB changes the state of EGFR [PMID 10542134, 11375397, 15475003, 18316398, 18508924]; EGF [PMID 11375397, 15475003, 18316398, 18508924].
- Each of CHMP3, TSG101, ZFYVE28 changes the state of EGF, EGFR [PMID 9851973, 11099046, 11408594, 11703925, 15210722, 15212941 and 7 more]; GRB2, SOS1 [PMID 9851973, 11408594, 15210722, 19460345].
- EGF changes the state of CBL [PMID 7657591, 9851973, 10514377, 10635327, 12218189, 12593796 and 8 more]; EPS15 [PMID 9950686, 10953014, 15465819, 18362181, 19814798, 25263444]; HRAS [PMID 1371879, 1377053, 1569084, 1645724, 1721591, 1898771 and 118 more]; KRAS, NRAS [PMID 1371879, 1377053, 1569084, 1645724, 1721591, 1898771 and 102 more]; PIK3CA, PIK3CB, PIK3R1 [PMID 10488121, 12242303, 16862145, 18694561]; UBE2D1, UBE2D2, UBE2D3 [PMID 18508924].
- EGFR changes the state of CBL [PMID 7657591, 9851973, 10514377, 10635327, 12218189, 12593796 and 8 more]; EPS15 [PMID 9950686, 10953014, 15314609, 15465819, 18362181, 19814798 and 1 more]; HRAS [PMID 1371879, 1377053, 1569084, 1645724, 1721591, 1898771 and 118 more]; KRAS, NRAS [PMID 1371879, 1377053, 1569084, 1645724, 1721591, 1898771 and 102 more]; PIK3CA, PIK3CB, PIK3R1 [PMID 10488121, 12242303, 16862145, 18694561]; UBE2D1, UBE2D2, UBE2D3 [PMID 18508924].
- EPS15 changes the state of CBL [PMID 12218189, 15465819, 16382132]; EGF, EGFR [PMID 7877694, 9635431, 9950686, 10559861, 10953014, 11894095 and 11 more]; GRB2 [PMID 15465819, 16382132]; HGS [PMID 16735510, 18362181].
- GRB2 changes the state of HRAS [PMID 1371879, 1377053, 1379346, 1460037, 1532814, 1549362 and 247 more]; KRAS [PMID 1371879, 1377053, 1460037, 1532814, 1569084, 1604323 and 143 more]; NRAS [PMID 1371879, 1377053, 1379346, 1460037, 1532814, 1569084 and 142 more].
- HGS changes the state of EGF, EGFR [PMID 7877694, 9635431, 9851973, 10559861, 11099046, 11408594 and 16 more]; GRB2, SOS1 [PMID 9851973, 11408594, 15210722, 19460345].
- HRAS changes the state of RAF1 [PMID 1386920, 1639773, 1708096, 1990291, 1996324, 7758431 and 49 more].
- Each of ITSN1, LRIG1 changes the state of CBL [PMID 15282549, 16914641].
- Each of KRAS, NRAS changes the state of RAF1 [PMID 1386920, 1639773, 1708096, 1990291, 1996324, 7758431 and 45 more].
- RAB5A changes the state of EGF, EGFR [PMID 11099046, 11703925, 15212941, 15701692, 16554368, 16735510 and 3 more].
- SHC1 changes the state of HRAS [PMID 1371879, 1377053, 1379346, 1460037, 1532814, 1549362 and 245 more]; KRAS [PMID 1371879, 1377053, 1460037, 1532814, 1569084, 1604323 and 135 more]; NRAS [PMID 1371879, 1377053, 1460037, 1532814, 1569084, 1604323 and 131 more].
- SOS1 changes the state of HRAS [PMID 1371879, 1377053, 1379346, 1460037, 1532814, 1549362 and 261 more]; KRAS [PMID 1371879, 1377053, 1460037, 1532814, 1569084, 1604323 and 153 more]; NRAS [PMID 1371879, 1377053, 1460037, 1532814, 1569084, 1604323 and 150 more].
- Each of STAMBP, USP8 changes the state of EGF, EGFR [PMID 15314065, 16120644, 17052190, 17121848].
- Each of UBE2D1, UBE2D2, UBE2D3 changes the state of EGF, EGFR [PMID 11375397, 15475003, 16735510, 18316398, 18508924].
- EGF controls phosphorylation of CBL [PMID 9851973, 10635327, 15282549, 15475003, 16735510, 18508924]; EPS15 [PMID 9950686].
- EGFR controls phosphorylation of CBL [PMID 9851973, 10635327, 15282549, 15475003, 16735510, 18508924]; EPS15 [PMID 9950686, 10953014, 15314609].
- PTK2 controls phosphorylation of ARHGEF7 [PMID 16892055, 17093062].
- Each of AMPH, DNM1, EPN1, SH3GL2, SH3KBP1, SYNJ1 controls transport of EGF, EGFR [PMID 9950686, 10953014, 11894095, 12218189, 15701692, 19054389].
- Each of CHMP3, HGS, TSG101, ZFYVE28 controls transport of EGF, EGFR [PMID 9851973, 11099046, 11408594, 11703925, 15210722, 15212941 and 7 more]; GRB2, SOS1 [PMID 9851973, 11408594, 15210722, 19460345].
- Each of EGF, EGFR controls transport of CBL, UBE2D1, UBE2D2, UBE2D3 [PMID 18508924]; EPS15 [PMID 9950686, 18362181].
- EPS15 controls transport of CBL, GRB2 [PMID 15465819, 16382132]; EGF, EGFR [PMID 9950686, 10953014, 11894095, 12218189, 15465819, 15701692 and 2 more].
- Each of ITSN1, LRIG1 controls transport of CBL [PMID 15282549, 16914641].
- RAB5A controls transport of EGF, EGFR [PMID 11099046, 11703925, 15212941, 15701692, 16554368, 16735510 and 3 more].
- Found in complexes with one another: CBL, EGF, EGFR, GRB2 [PMID 9489702, 9716598, 11071869, 11894095, 15782196].
- Found in complexes with one another: ARHGEF7, CBL, CDC42.
- Found in complexes with one another: CBL, SPRY2.
- Found in complexes with one another: CBL, UBE2D1.
- Found in complexes with one another: CBL, UBE2D2.
- Found in complexes with one another: CBL, UBE2D3.
- Found in complexes with one another: EGF, EGFR, GRB2, SHC1, SOS1 [PMID 7556090, 8112292, 9489702, 9716598, 11071869, 11377828 and 7 more].
- Found in complexes with one another: PIK3CA, PIK3R1 [PMID 10372961, 10508235, 11114738, 13678960, 14681455, 15689573 and 7 more].
- Found in complexes with one another: PIK3CB, PIK3R1 [PMID 10372961, 10508235, 11114738, 13678960, 14681455, 15689573 and 7 more].
- Found in complexes with one another: SH3GL2, SH3KBP1 [PMID 11894095].

Genes (37): AMPH, ARHGEF7, CBL, CBLB, CDC42, CHMP3, DNM1, EGF, EGFR, EPN1, EPS15, GRB2, HGS, HRAS, ITSN1, KRAS, LRIG1, NRAS, PIK3CA, PIK3CB, PIK3R1, PTK2, RAB5A, RAF1, SH3GL2, SH3KBP1, SHC1, SOS1, SPRY2, STAMBP, SYNJ1, TSG101, UBE2D1, UBE2D2, UBE2D3, USP8, ZFYVE28
Small molecules (3): 17beta-hydroxy-5alpha-androstan-3-one; GTP; testosterone